HCA2 triggers different downstream signaling pathway in different cell types
Role of HCA2 in Regulating Intestinal Homeostasis and Suppressing Colon Carcinogenesis. Zhuoyue Li, et al. Front Immunol. 2021;12:606384. PMC7940178, Figure 1

HCA2 triggers different downstream signaling pathway in different cell types. (A) In adipocytes, activation of HCA2 triggers a Gαi-mediated inhibition of adenylate cyclase activity, which leads to lower intracellular cAMP levels, reduced protein kinase A (PKA) activity, and further reduces the activity of hormone sensitive lipase (HSL), an important lipolytic enzyme. This inhibition of lipolysis results in a decreased release of free fatty acids into the circulation. (B) In hepatocytes, activation of HCA2 mediates the protein kinase C (PKC)-extracellular signal-regulated kinase (ERK) signaling pathway, leading to phosphorylation of AMP-activated protein kinase (AMPK) and inhibition of acetyl CoA carboxylase (ACC). This results in an inhibition of hepatic de novo lipogenesis and a remarkable decrease of lipid accumulation in liver. (C) In colonocytes, ligand binding to HCA2 suppresses NF-κB activation and activates NLRP3 inflammasome, which recruits caspase-1 and promotes the maturation of IL-18 for secretion. (D) In retinal pigment epithelium, HCA2 exerts either an anti-inflammatory response through the Gαi/cAMP/NF-κB pathway, or apoptosis through the Gβγ/Ca2+/NOX4/ROS/JNK pathway. (E) Within Langerhans cells, HCA2-mediated Gαi activation primarily results in the Gβγ-complex released from activated Gαi, thereby increasing intracellular calcium concentration by mobilizing Ca2+ release from the endoplasmic reticulum and ultimately driving the formation of PGD2 and PGE2, which are released to the dermal layer and cause cutaneous flushing reaction. (F) In macrophages, activation of HCA2 involves inhibition of NF-κB, thereby exerting an anti-inflammatory effec. HCA2 activation in macrophages also represses F-actin and blocks Gβγ signaling to inhibit chemokine-induced migration of macrophages. HCA2 also shows anti-inflammatory effects in Parkinson's disease models by inhibiting the phosphorylation of the NF-κB p65 signaling pathway in microglia. HCA2 suppresses LPS-induced NF-κB activation in human monocytes, resulting in decreased transcription of IL-6, TNFα, and MCP-1. In DCs, HCA2 activation decreases IL-6 level and increases IL-10 level, also upregulates expression of RALDH1, which synthesizes RA from retinol. RA and IL-10 promote Treg cell proliferation. In neutrophils, niacin-mediated HCA2 activation inhibits PKA activity and subsequently increase BAD levels, which drives apoptosis of neutrophils.

Text mining of the figure suggests these Homo sapiens genes: NLRP3, TG, BAD, PGD, NEB
